EC 3.5.3.3: creatinase (BRENDA)
Reaction: Creatine + H2O = sarcosine + Urea
Class: Hydrolases > Acting on carbon-nitrogen bonds, other than peptide bonds > In linear amidines
Synonyms: CAH, Creatine amidinohydrolase
BRENDA pathways: creatinine degradation
KEGG pathways: Arginine and proline metabolism; Glycine, serine and threonine metabolism
MetaCyc pathways: creatinine degradation I

Protein:
- Pseudomonas putida, Acinetobacter sp., Pseudomonas sp., Alcaligenes sp., Paenarthrobacter ureafaciens, Flavobacterium sp., Actinobacillus sp., Actinobacillus sp. CRH-211, Paracoccus sp. WB1, Pseudomonas putida ATCC 12633, Pseudomonas sp. PS-7 [Roche 1950, Kikuchi 1986b, Ito 1984, Coll 1990, Matsuda 1986, Kaplan 1974, Bazan 1994, Sakslund 1992, Schumann 1993b, Chang 1992, Padmanabhan 2002a, Berberich 2005, Wang 2006, Yadav 2012, Afshari 2017, Kong 2017b]
- AK-2; Alcaligenes sp., Alcaligenes sp. AK-2 [Nunokawa 1980]
- B-068; Bacillus sp. (in: Bacteria), Bacillus sp. (in: Bacteria) B-068 [Ikuta 1981]
- C-83; Pseudomonas sp., Pseudomonas sp. C-83 [Tsuru 1977]
- CRH-104D; Acinetobacter sp., Acinetobacter sp. CRH-104D [Kikuchi 1986a]
- H21 AKU876; Pseudomonas sp., Pseudomonas sp. H21 AKU876 [Shimizu 1986]
- J5 and J11; Arthrobacter sp. [Kim 1986]
- NTU-8; Pseudomonas putida, Pseudomonas putida NTU-8 [Hong 1998]
- U-188, ATCC 31200; Flavobacterium sp. [Suzuki 1977]
- subsp. denitrificans J9; Achromobacter denitrificans [Kim 1986]
- var. naraensis C-83; Pseudomonas putida [Yoshimoto 1976a, Yoshimoto 1976b]
- wild-type enzyme and mutant enzymes A109V, V355M, V181I, A109V/V355M, A109V/V355M/V182I; Pseudomonas putida [Schumann 1993a]
- A0A089FQH5; Glutamicibacter nicotianae, Glutamicibacter nicotianae 23710 [Dai 2015, Liu 2015]
- A7LCN3; Glutamicibacter nicotianae [Zhi 2009]
- P38488; Pseudomonas putida [Kong 2017a]
- Q7SIB5; Actinobacillus sp., Actinobacillus sp. CRH-211 [Padmanabhan 2002b, Tiwari 2009]

Reaction and mechanism:
- creatine + H2O = sarcosine + urea (mechanism); Pseudomonas putida [Coll 1990]

Natural substrates and products:
- creatine + H2O -> ? (degradation of creatine, inducible enzyme); Arthrobacter sp., Achromobacter denitrificans, Arthrobacter sp. J5 J11 [Kim 1986]
- creatine + H2O -> sarcosine + urea; Paracoccus sp. WB1, Actinobacillus sp., Actinobacillus sp. CRH-211, Glutamicibacter nicotianae, Glutamicibacter nicotianae 23710, Pseudomonas putida [Wang 2006, Tiwari 2009, Dai 2015, Kong 2017a]

Substrates and products:
- creatine + H2O -> sarcosine + urea; Pseudomonas sp., Pseudomonas sp. H21 AKU876, Pseudomonas putida, Acinetobacter sp., Acinetobacter sp. CRH-104D, Bacillus sp. (in: Bacteria), Bacillus sp. (in: Bacteria) B-068, Alcaligenes sp., Alcaligenes sp. AK-2, Flavobacterium sp., Pseudomonas sp. C-83, Paenarthrobacter ureafaciens, Pseudomonas putida NTU-8, Arthrobacter sp., Achromobacter denitrificans, Arthrobacter sp. J5 J11, Actinobacillus sp., Actinobacillus sp. CRH-211, Glutamicibacter nicotianae [Shimizu 1986, Roche 1950, Kikuchi 1986a, Kikuchi 1986b, Ito 1984, Schumann 1993a, Ikuta 1981, Nunokawa 1980, Suzuki 1977, Tsuru 1977, Coll 1990, Matsuda 1986, Yoshimoto 1976a, Yoshimoto 1976b, Kaplan 1974, Bazan 1994, Sakslund 1992, Schumann 1993b, Chang 1992, Hong 1998, Kim 1986, Berberich 2005, Padmanabhan 2002b, Zhi 2009, Liu 2015]
- creatine + H2O -> sarcosine + urea (biomatrix fabricated to investigate immobilization of creatine amidinohydrolase); Actinobacillus sp., Actinobacillus sp. CRH-211 [Tiwari 2009]
- pseudothiohydantoic acid + H2O -> ?; Pseudomonas putida [Coll 1990]

Metals and ions:
- not a metal-dependent enzyme; Pseudomonas putida [Bazan 1994]
- not affected by Fe3+, Ba2+, Mn2+, Mg2+, Li+, and Ca2+; Glutamicibacter nicotianae [Dai 2015]
- Ca2+ (1 mM, 104% of initial activity); Glutamicibacter nicotianae [Zhi 2009]
- Fe2+ (FeSO4, activates); Pseudomonas putida [Roche 1950]

Activators (+):
- N3- (1 mM, 104% of initial activity); Glutamicibacter nicotianae [Zhi 2009]

Inhibitors (-):
- NaN3, and chelating agents EDTA and 1,10-phenanthroline do not inhibit the activity at the concentration of 20 mM, no inhibition by Tween80 and SDS, and by Ca2+, Pb2+, Ba2+, Fe2+, Fe3+, Mg2+, Cr2+, Mn2+, and Li+; Paracoccus sp. WB1 [Wang 2006]
- not inhibited by EDTA and NaN3; Glutamicibacter nicotianae [Dai 2015]
- Ag+ (complete inactivation at 1 mM); Paracoccus sp. WB1 [Wang 2006]
- AgNO3; Actinobacillus sp. [Berberich 2005]
- CaCl2 (1 mM, 32% inhibition); Pseudomonas putida [Yoshimoto 1976a]
- carbamoyl sarcosine; Pseudomonas putida [Coll 1990]
- Co2+ (50% inhibition at 1 mM); Paracoccus sp. WB1 [Wang 2006]
- CoCl2 (1 mM, 71% inhibition); Pseudomonas putida [Yoshimoto 1976a]
- Cu2+; Alcaligenes sp. [Matsuda 1986]
- Cu2+ (1 mM CuSO4, complete inhibition); Pseudomonas putida [Yoshimoto 1976a]
- Cu2+ (1 mM, no residual activity); Glutamicibacter nicotianae [Zhi 2009]
- Cu2+ (1% residual activity art1mM); Glutamicibacter nicotianae [Dai 2015]
- Cu2+ (CuSO4); Pseudomonas putida [Roche 1950]
- Cu2+ (complete inactivation at 1 mM); Paracoccus sp. WB1 [Wang 2006]
- DFP (1 mM, 30% inhibition); Pseudomonas putida [Yoshimoto 1976a]
- diethyldithiocarbamate; Pseudomonas putida [Roche 1950]
- EDTA (2 mM, 10% inhibition); Pseudomonas putida [Yoshimoto 1976a]
- Fe3+ (1 mM, 2.2% residual activity); Glutamicibacter nicotianae [Zhi 2009]
- FeCl3 (1 mM, 71% inhibition); Pseudomonas putida [Yoshimoto 1976a]
- Hg2+; Alcaligenes sp. [Matsuda 1986]
- Hg2+ (1 mM HgCl2, complete inhibition); Pseudomonas putida [Yoshimoto 1976a]
- Hg2+ (1 mM, 9.8% residual activity); Glutamicibacter nicotianae [Zhi 2009]
- Hg2+ (1% residual activity at1mM); Glutamicibacter nicotianae [Dai 2015]
- Hg2+ (complete inactivation at 1 mM); Paracoccus sp. WB1 [Wang 2006]
- KCN; Pseudomonas putida [Roche 1950]
- MgSO4 (1 mM, 31% inhibition); Pseudomonas putida [Yoshimoto 1976a]
- N-bromosuccinimide; Alcaligenes sp. [Matsuda 1986]
- N-bromosuccinimide (1 mM, 30% inhibition); Pseudomonas putida [Yoshimoto 1976a]
- NaN3; Pseudomonas putida [Roche 1950]
- Pb-Acetate (1 mM, 15% inhibition); Pseudomonas putida [Yoshimoto 1976a]
- PCMB; Alcaligenes sp. [Matsuda 1986]
- PCMB (0.5 mM, complete inhibition); Pseudomonas putida [Yoshimoto 1976a]
- S-(2-aminoethyl)-isothiuronium bromide; Pseudomonas putida [Coll 1990]
- sarcosine; Pseudomonas putida, Flavobacterium sp. [Coll 1990, Sakslund 1992]
- SDS; Glutamicibacter nicotianae [Dai 2015]
- sodium dodecylsulfate (5 g/l, no residual activity); Glutamicibacter nicotianae [Zhi 2009]
- succinamic acid; Pseudomonas putida [Coll 1990]
- succinic acid; Pseudomonas putida [Coll 1990]
- Tween20 (strong inhibition at 1 mM); Paracoccus sp. WB1 [Wang 2006]
- Zn2+; Alcaligenes sp. [Matsuda 1986]
- Zn2+ (1 mM ZnCl2, complete inhibition); Pseudomonas putida [Yoshimoto 1976a]
- Zn2+ (1 mM, 44% residual activity); Glutamicibacter nicotianae [Zhi 2009]
- Zn2+ (40% inhibition at 1 mM); Paracoccus sp. WB1 [Wang 2006]
- Zn2+ (44% residual activity at 1mM); Glutamicibacter nicotianae [Dai 2015]

KM:
- 0.034 mM for Creatine (pH 7.5, 37°C); Paracoccus sp. WB1 [Wang 2006]
- 0.5 mM for Creatine (parameter calculated for the bioelectrode, depends on the electrode material and the enzyme immobilization process, indicates that nanocomposite matrix has a high affinity to immobilize CAH enzyme, the small Km value indicates a high enzyme affinity to the nanocomposite matrix over the electrode surface, attributed to the advantageous nanoporous surface for the enzyme immobilization that can favor conformational changes of the enzyme, also attributed to high surface-to-volume ratio, which can help to effectively immobilize the enzyme onto the nanocomposite); Actinobacillus sp. [Tiwari 2009]
- 1.33 mM for Creatine; Pseudomonas putida [Yoshimoto 1976a]
- 10.9 mM for Creatine (pH 7.7, 50°C, creatinase in wild-type yeast spores); Pseudomonas putida [Kong 2017a]
- 12.5 mM for Creatine (mutant A109V); Pseudomonas putida [Schumann 1993a]
- 13.3 mM for Creatine (wild type enzyme); Pseudomonas putida [Schumann 1993a]
- 13.9 mM for Creatine (mutant V355M); Pseudomonas putida [Schumann 1993a]
- 14.7 mM for Creatine (mutant V182I); Pseudomonas putida [Schumann 1993a]
- 15.6 mM for Creatine (mutant A109V/V355M/V182I); Pseudomonas putida [Schumann 1993a]
- 16.1 mM for Creatine (mutant A109V/V355M); Pseudomonas putida [Schumann 1993a]
- 17.2 mM for Creatine; Alcaligenes sp. [Matsuda 1986]
- 20 mM for Creatine; Acinetobacter sp. [Kikuchi 1986b]
- 46 mM for Creatine (pH 7.0, 37°C); Glutamicibacter nicotianae [Zhi 2009]
- 53.2 mM for Creatine (at pH 7.5 and 37°C); Glutamicibacter nicotianae [Dai 2015]
- 7 mM for Creatine (pH 7.7, 50°C, creatinase in yeast spores with DIT1 deletion); Pseudomonas putida [Kong 2017a]
- 7 mM for Creatine (pH 7.7, 50°C, soluble enzyme); Pseudomonas putida [Kong 2017a]
- 7.8 mM for Creatine (pH 7.7, 50°C, creatinase in yeast spores with OSW2 deletion); Pseudomonas putida [Kong 2017a]

kcat:
- 0.246 s-1 for Creatine; Pseudomonas putida [Yoshimoto 1976a]

Specific activity:
- biomatrix fabricated to investigate immobilization of creatine amidinohydrolase, characterized with Fourier transform infrared spectroscopy (FTIR), scanning electron microscopy (SEM) and cyclic voltammetry (CV), enzyme affinity to the nanocomposite matrix estimated using the Hanes plot, photometric study to calculate the apparent enzyme activity, influence of various parameters on enzyme activity within the matrix analyzed including pH, temperature, time; Actinobacillus sp. [Tiwari 2009]
- measurement of creatinine in a coupled assay with creatininase and sarcosine oxidase, overview; Paracoccus sp. WB1 [Wang 2006]
- 0.0014 µmol/min/mg (crude enzyme, at pH 7.5 and 37°C); Glutamicibacter nicotianae [Dai 2015]
- 0.0203 µmol/min/mg (after 14.1fold purification, at pH 7.5 and 37°C); Glutamicibacter nicotianae [Dai 2015]
- 0.128 µmol/min/mg; Pseudomonas putida [Yoshimoto 1976a]
- 124.4 µmol/min/mg (pH 7.0, 37°C); Glutamicibacter nicotianae [Zhi 2009]
- 26.54 µmol/min/mg (pH and temperature not specified in the publication); Pseudomonas putida [Afshari 2017]
- 6.1 µmol/min/mg (purified enzyme); Paracoccus sp. WB1 [Wang 2006]
- 8.5 µmol/min/mg; Alcaligenes sp. [Matsuda 1986]

Function:
- metabolism (the enzyme degrades creatinine in bacteria and provides a source of carbon and nitrogen); Pseudomonas putida [Afshari 2017]

Localisation:
- extracellular; Alcaligenes sp. [Matsuda 1986]
- periplasm (expression and export by Escherichia coli using the chitinase signal sequence of Aeromonas hydrophila. The amount of the fusion enzyme is about 50% exported into the periplasmic space of Escherichia coli); Pseudomonas putida [Hong 1998]

Source tissue:
- commercial preparation; Pseudomonas sp. [Yadav 2012]
- culture medium; Alcaligenes sp. [Matsuda 1986]

Variants:
- A109V (enhanced thermal stability compared to wild-type enzyme); Pseudomonas putida [Schumann 1993a]
- A109V/V355M (enhanced thermal stability compared to wild-type enzyme, contributions of single point mutations to the thermal stability are additive); Pseudomonas putida [Schumann 1993a]
- A109V/V355M/V182I (enhanced thermal stability compared to wild-type enzyme, contributions of single point mutations to the thermal stability are additive); Pseudomonas putida [Schumann 1993a]
- V182I (no thermal stabilization); Pseudomonas putida [Schumann 1993a]
- V355M (enhanced thermal stability compared to wild-type enzyme); Pseudomonas putida [Schumann 1993a]

Subunits:
- x * 45000, SDS-PAGE; Pseudomonas putida [Afshari 2017]
- x * 45691, calculation from nucleotide sequence; Pseudomonas putida [Hong 1998]
- x * 46400, SDS-PAGE; Glutamicibacter nicotianae [Dai 2015]
- x * 48000, SDS-PAGE; Paracoccus sp. WB1 [Wang 2006]
- dimer (2 * 43000, SDS-PAGE); Pseudomonas putida [Schumann 1993a]
- dimer (2 * 46400, SDS-PAGE); Glutamicibacter nicotianae [Zhi 2009]
- dimer (2 * 47000, SDS-PAGE); Pseudomonas putida [Yoshimoto 1976a, Yoshimoto 1976b]
- dimer crystallization data; Actinobacillus sp. [Padmanabhan 2002a]
- homodimer; Actinobacillus sp. [Berberich 2005]
- monomer (1 * 51000, SDS-PAGE); Alcaligenes sp. [Matsuda 1986]

Molecular weight:
- amino acid sequence comparison suggests that the structure of E. coli methionine aminopeptidase and the C-terminal domain of Pseudomonas putida creatinase are related; Pseudomonas putida [Bazan 1994]
- 100000 Da; Acinetobacter sp. [Kikuchi 1986b]
- 180000 Da; Pseudomonas sp. [Tsuru 1977]
- 43000 Da (2 * 43000, SDS-PAGE); Pseudomonas putida [Schumann 1993a]
- 45000 Da; Actinobacillus sp. [Berberich 2005]
- 45000 Da (SDS-PAGE); Pseudomonas putida [Afshari 2017]
- 45691 Da (x * 45691, calculation from nucleotide sequence); Pseudomonas putida [Hong 1998]
- 46400 Da (2 * 46400, SDS-PAGE); Glutamicibacter nicotianae [Zhi 2009]
- 46400 Da (x * 46400, SDS-PAGE); Glutamicibacter nicotianae [Dai 2015]
- 46500 Da (MALDI-TOF); Actinobacillus sp. [Padmanabhan 2002b]
- 47000 Da (2 * 47000, SDS-PAGE); Pseudomonas putida [Yoshimoto 1976a, Yoshimoto 1976b]
- 48000 Da (x * 48000, SDS-PAGE); Paracoccus sp. WB1 [Wang 2006]
- 51000 Da (gel filtration); Alcaligenes sp. [Matsuda 1986]
- 90000 Da (PAGE); Glutamicibacter nicotianae [Zhi 2009]
- 92000 Da (gel filtration); Pseudomonas putida [Schumann 1993a]
- 94000 Da (meniscus depletion method); Pseudomonas putida [Yoshimoto 1976a, Yoshimoto 1976b]

pH optimum:
- 6.7; Pseudomonas putida [Roche 1950]
- 6.8; Pseudomonas putida [Roche 1950]
- 7; Glutamicibacter nicotianae [Zhi 2009]
- 7 (optimum of enzyme activity attributed to the potential positive influence of the dehydrated chitosan on the enzyme activity, suggests that chitosan-SiO2-multiwall carbon nanotubes nanocomposite matrix is suitable for enzyme applications at neutral condition); Actinobacillus sp. [Tiwari 2009]
- 7-9; Acinetobacter sp. [Kikuchi 1986b]
- 7.5; Actinobacillus sp., Paracoccus sp. WB1, Glutamicibacter nicotianae [Berberich 2005, Wang 2006, Dai 2015]
- 7.7 (immobilized creatininase-creatinase-sarcosine oxidase enzyme system); Flavobacterium sp. [Sakslund 1992]
- 8; Pseudomonas sp., Alcaligenes sp., Pseudomonas putida [Tsuru 1977, Matsuda 1986, Yoshimoto 1976a, Yoshimoto 1976b]

pH range:
- 5.5-9.5; Paracoccus sp. WB1 [Wang 2006]
- 6-8; Glutamicibacter nicotianae [Zhi 2009]
- 6-8 (electrode matrix suitable for enzyme applications at neutral condition); Actinobacillus sp. [Tiwari 2009]
- 6.5-8 (60% activity at pH 6.5 and 8.0); Glutamicibacter nicotianae [Dai 2015]
- 6.5-9.5 (pH 6.5: about 70% of maximal activity, pH 9.5: about 30% of maximal activity); Alcaligenes sp. [Matsuda 1986]

Temperature optimum:
- 25 °C (immobilized creatininase-creatinase-sarcosine oxidase enzyme system); Flavobacterium sp. [Sakslund 1992]
- 33 °C (optimum temperature range calculated between 32 and 34°C); Actinobacillus sp. [Tiwari 2009]
- 35-45 °C; Acinetobacter sp. [Kikuchi 1986b]
- 37 °C; Actinobacillus sp., Paracoccus sp. WB1, Glutamicibacter nicotianae [Berberich 2005, Wang 2006, Zhi 2009]
- 37 °C (the temperature optimum is at about 37°C, while the enzymatic activity sharply decreases above 40°C); Glutamicibacter nicotianae [Dai 2015]

Temperature range:
- 25-45 °C; Glutamicibacter nicotianae [Zhi 2009]
- 25-50 °C; Paracoccus sp. WB1 [Wang 2006]
- 25-50 °C (about 65% activity at 25°C, about 77% activity at 30°C, about 85% activity at 35°C, 100% activity at 37°C, about 95% activity at 40°C, about 70% activity at 45°C, about 20% activity at 50°C); Glutamicibacter nicotianae [Dai 2015]
- 26-43 °C (optimum temperature range calculated between 32 and 34°C due to the increased kinetic energy of the reacting molecules, current of the bioelectrode measured at different temperatures ranging from 26 to 43°C in the presence of creatine 150 microM and a phosphate buffer (50 mM, pH 7.0)); Actinobacillus sp. [Tiwari 2009]

pH stability:
- 5-9 (stable); Alcaligenes sp. [Matsuda 1986]
- 5.5-9.5 (purified enzyme, stable); Paracoccus sp. WB1 [Wang 2006]
- 6-11 (the enzyme is stable in the range of pH 6.0 to 11.0 for 6 h incubation); Glutamicibacter nicotianae [Dai 2015]
- 6-8 (37°C, 24 h stable); Pseudomonas putida [Yoshimoto 1976b]
- 6-8 (stable); Pseudomonas sp. [Tsuru 1977]
- 6-9; Glutamicibacter nicotianae [Zhi 2009]

Thermal stability:
- 25-50 °C (purified enzyme, stable); Paracoccus sp. WB1 [Wang 2006]
- 26-43 °C (thermal stability of the bioelectrode studied by measuring the current at different temperatures ranging from 26 to 43°C in the presence of creatine at 150 microM and a phosphate buffer (50 mM, pH 7.0)); Actinobacillus sp. [Tiwari 2009]
- 30 °C (irreversible loss of some of the activity above); Flavobacterium sp. [Sakslund 1992]
- 40 °C (stable); Pseudomonas sp. [Tsuru 1977]
- 40-50 °C (the enzyme is stable below 40°C but completely loses its activity after 30 min preincubation at 50°C); Glutamicibacter nicotianae [Dai 2015]
- 45 °C (pH 7.4, 50% loss of activity after 30 min); Pseudomonas putida [Yoshimoto 1976b]
- 45 °C (stable below); Glutamicibacter nicotianae [Zhi 2009]
- 55 °C (15 min, completely destroyed); Paenarthrobacter ureafaciens [Kaplan 1974]
- 80-90 °C (the activities of creatinase in wild-type and osw2D spores are more stable than those of free creatinase at higher temperatures. Such thermostability is not observed for creatinase in dit1D spores); Pseudomonas putida [Kong 2017a]

Stability:
- addition of 0.2 M NaCl stabilizes against the solubilizing effect of urea. Methylurea has higher denaturing capacity than urea. At glycerol concentrations up to 20% creatinase is in its native state; Pseudomonas putida [Schumann 1993b]
- enzyme shows anomalously low intrinsic stability and is inaccessible to reconstitution after preceding deactivation, denaturation and dissociation; Pseudomonas putida [Schumann 1993b]
- stability of creatine amidinohydrolase-containing polyurethane hydrogels stored in buffer at 37°C decreases after 1 week, PEGylation of creatine-amidinohydrolase leads to decrease of half-life when stored in buffer at 37°C; Actinobacillus sp. [Berberich 2005]
- stabilized by addition of nonionic detergents with a hydrophile-lipophile balance value of more than 14, chelating agents, or preservatives; Pseudomonas sp. [Ito 1984]
- unused enzyme in the immobilized creatininase-creatinase-sarcosine oxidase enzyme system maintains activity for at least 6 months. Activity remains unchanged after heavy daily use of 20-30 days; Flavobacterium sp. [Sakslund 1992]
- upon increasing the concentration of the enzyme from 0.003 to 0.024 mg/ml the apparent concentration of guanidinium chloride where 50% denaturation are observed shifts from 0.35 to 0.44 M; Pseudomonas putida [Schumann 1993b]

Organic solvents:
- Triton X-100 (the recombinant creatinase shows excellent resistance to 1 g/l Triton X-100); Glutamicibacter nicotianae [Dai 2015]
- Tween 20 (the recombinant creatinase shows excellent resistance to 1 g/l Tween 20); Glutamicibacter nicotianae [Dai 2015]
- Tween 80 (the recombinant creatinase shows excellent resistance to 1 g/l Tween 80); Glutamicibacter nicotianae [Dai 2015]

Crystal structure:
- hanging drop vapor diffusion followed by macroseeding using PEG 6000 as a precipitant; Actinobacillus sp. [Padmanabhan 2002b]

Cloning:
- expressed in Escherichia coli BL21(DE3) cells; Glutamicibacter nicotianae [Dai 2015]
- expression and export by Escherichia coli using the chitinase signal sequence of Aeromonas hydrophila. The amount of the fusion enzyme is about 50% exported into the periplasmic space of Escherichia coli; Pseudomonas putida [Hong 1998]
- expression in Escherichia coli; Pseudomonas putida [Chang 1992]
- high-level expression of a NaN3-resistant creatinase in Escherichia coli; Glutamicibacter nicotianae [Liu 2015]
- phylogenetic tree, overview; Paracoccus sp. WB1 [Wang 2006]

Purification:
- ammonium sulfate precipitation, HiPrep column chromatography, and Superdex 200 gel filtration; Glutamicibacter nicotianae [Dai 2015]
- native enzyme 10.17fold to homogeneity by anion exchange chromatography, hydrophobic interaction chromatography, and gel filtration; Paracoccus sp. WB1 [Wang 2006]

Renaturation:
- enzyme shows anomalously low intrinsic stability and is inaccessible to reconstitution after preceding deactivation, denaturation and dissociation; Pseudomonas putida [Schumann 1993b]

Application:
- analysis (biomatrix fabricated to investigate immobilization of creatine amidinohydrolase); Actinobacillus sp. [Tiwari 2009]
- analysis (construction of a biosensor by co-immobilization of creatininase, creatinase, and sarcosine oxidase onto iron oxide nanoparticles/chitosangraft-polyaniline, Fe3O4-NPs/CHIT-g-PANI, composite film electrodeposited on surface of Pt electrode through glutaraldehyde coupling. The creatinine biosensor uses enzymes/Fe3O4-NPs/CHIT-g-PANI/Pt electrode as working electrode, Ag/AgCl as reference electrode and Pt wire as auxiliary electrode. The biosensor exhibits an optimum response within 2 s at pH 7.5 and 30°C, when polarized at 0.4 V versus Ag/AgCl. The electrocatalytic response shows a linear dependence on creatinine concentration ranging from 1 to 800 M. The sensitivity of the biosensor is 3.9 microA per microM and cm2, with a detection limit of 1 microM. The biosensor shows only 10% loss in its initial response after 120 uses over 200 days, when stored at 4°C. The biosensor measures creatinine in the serum of apparently healthy persons); Pseudomonas sp. [Yadav 2012]
- diagnostics (creatininase is used as clinical enzyme to measure creatinine. Spores co-expressing creatininase and creatinase mediate a two-step reaction from creatinine to urea (and sarcosine). An advantage of spore-encapsulated enzymes is that immobilized and stress-tolerant enzymes can be produced without purification); Pseudomonas sp. PS-7 [Kong 2017b]
- diagnostics (important medical enzyme, used for clinical diagnosis of renal function because of its high substrate specificity); Glutamicibacter nicotianae [Liu 2015]
- diagnostics (recombinant production of creatinase for using in clinical measurement of serum or urine creatinine); Pseudomonas putida [Afshari 2017]
- diagnostics (yeast spore-based encapsulation technique is applied to the diagnostic enzyme creatinase. A secretory form of Pseudomonas putida creatinase can be entrapped in the spore wall, and such spores are used as creatinase capsules. The activity of the encapsulated creatinase is largely improved by mild spore wall defective mutations, such as DIT1 or OSW2 deletions. The encapsulated and freeze-dried creatinase is produced without preparing the purified enzyme, and it exhibits resistance to environmental stresses, such as high temperature and SDS treatments. Thus, yeast spores can be applied to establish quick and easy clinical diagnostic methods); Pseudomonas putida [Kong 2017a]
- medicine (creatinase may play a role in the disease process caused by Actinobacillus); Actinobacillus sp. [Padmanabhan 2002b]
- medicine (creatinine determination in biological fluids); Actinobacillus sp. [Berberich 2005]

Names used:
- CAH; Actinobacillus sp. [Tiwari 2009]
- Creatine amidinohydrolase; Actinobacillus sp., Glutamicibacter nicotianae [Berberich 2005, Padmanabhan 2002b, Tiwari 2009, Dai 2015]

References:
[Shimizu 1986] Shimizu, S.; Kim, J.M.; Shinmen, Y.; Yamada, H. Evaluation of two alternative metabolic pathways for creatinine degradation in microorganisms (1986), Arch. Microbiol., 145, 322-328.
[Roche 1950] Roche, J.; Lacombe, G. Sur la specificite de certaines deguanidases bacteriennes generatrices d'uree et sur l'argininedihydrolase (1950), Biochim. Biophys. Acta, 6, 210-216.
[Kikuchi 1986a] Kikuchi, T.; Takenada, H.; Aisui, S. Manufacture of creatine amidinohydrolase with Acinetobacter (1986), Jpn. Kokai Tokkyo Koho JP61/67485 A2 [86/674853], 6 pp., 7 Apr.
[Kikuchi 1986b] Kikuchi, T.; Takenaka, H.; Aisui, S. Novel creatine amidinohydrolase produced with Acinetobacter and other microorganisms (1986), Jpn. Kokai Tokkyo Koho JP61/67486 A2 [86/67486], 12 pp., 7 Apr.
[Ito 1984] Ito, K. Composition for stabilizing creatine amidinohydrolase (1984), Jpn. Kokai Tokkyo Koho JP59/85290 A2 [84/85290], 4 pp., 17 May.
[Schumann 1993a] Schumann, J.; Boehm, G.; Schumacher, G.; Rudolph, R.; Jaenicke, R. Stabilization of creatinase from Pseudomonas putida by random mutagenesis (1993), Protein Sci., 2, 1612-1620.
[Ikuta 1981] Ikuta, S.; Matsuura, K.; Misaki, H. Creatinase (1981), Ger. Offen. DE3024915, , 19 pages.
[Nunokawa 1980] Nunokawa, Y. Creatinineamide hydrolase and creatineamidino hydrolase (1980), Jpn. Kokai Tokkyo Koho JP55/34029 [80/34029], 6 pp., 10 Mar.
[Suzuki 1977] Suzuki, M.; Saito, N. Creatine amidinohydrolase (1977), Ger. Offen. DE2659878, 28 pp. , 10 Nov. , Division of Ger. Offen. 2, 614, 28 pages.
[Tsuru 1977] Tsuru, D.; Yoshimoto, T.; Oka, I. Creatine and creatine hydrolase (1977), Jpn. Kokai JP52/61292 [77/61292], 5 pp., 20 May.
[Coll 1990] Coll, M.; Knof, S.H.; Ohga, Y.; Messerschmidt, A.; Huber, R.; Moellering, H.; Ruessmann, L.; Schumacher, G. Enzymatic mechanism of creatine amidinohydrolase as deduced from crystal structures (1990), J. Mol. Biol., 214, 597-610.
[Matsuda 1986] Matsuda, Y.; Wakamutse, N.; Inouye, Y.; Uede, S.; Hashimoto, Y.; Asano, K.; Nakamura, S. Purification and characterization of creatine amidinohydrolase of Alcaligenes origin (1986), Chem. Pharm. Bull., 34, 2155-2160.
[Yoshimoto 1976a] Yoshimoto, T.; Oka, I.; Tsuru, D. Creatine amidinohydrolase of Pseudomonas putida: crystallization and some properties (1976), Arch. Biochem. Biophys., 177, 508-515.
[Yoshimoto 1976b] Yoshimoto, T.; Oka, I.; Tsuru, D. Purification, crystallization, and some properties of creatine amidinohydrolase from Pseudomonas putida (1976), J. Biochem., 79, 1381-1383.
[Kaplan 1974] Kaplan, A.; Naugler, A. Creatinine hydrolase and creatine amidinohydrolase. I. Presence in cell-free extractions of Arthrobacter ureafaciens (1974), Mol. Cell. Biochem., 3, 9-15.
[Bazan 1994] Bazan, J.F.; Weaver, L.H.; Roderick, S.L.; Huber, R.; Matthews, B.W. Sequence and structure comparison suggests that methionine aminopeptidase, prolidase, aminopeptidase P, and creatinase share a common fold (1994), Proc. Natl. Acad. Sci. USA, 91, 2473-2477.
[Sakslund 1992] Sakslund, H.; Hammerich, O. Effects of pH, temperature and reaction products on the performance of an immobilized creatininase-creatinase-sarcosine oxidase enzyme system for creatinine determination (1992), Anal. Chim. Acta, 268, 331-345.
[Schumann 1993b] Schumann, J.; Moellering, H.; Jaenicke, R. Intrinsic stability and extrinsic stabilization of creatinase from Pseudomonas putida (1993), Biol. Chem. Hoppe-Seyler, 374, 427-434.
[Chang 1992] Chang, M.C.; Chang, C.C.; Chang, J.C. Cloning of creatinase gene from Pseudomonas putida, in Escherichia coli by using an indicator plate (1992), Appl. Environ. Microbiol., 58, 3437-3440.
[Hong 1998] Hong, M.C.; Chang, J.C.; Wu, M.L.; Chang, M.C. Expression and export of Pseudomonas putida NTU-8 creatinase by Escherichia coli using the chitinase signal sequence of Aeromonas hydrophila (1998), Biochem. Genet., 36, 407-415.
[Kim 1986] Kim, J.M.; Shimizu, S.; Yamada, H. Sarcosine oxidase involved in creatinine degradation in Alcaligenes denitrificans subsp. denitrificans J9 and Arthrobacter spp. J5 and J11 (1986), Agric. Biol. Chem., 50, 2811-2816.
[Padmanabhan 2002a] Padmanabhan, B.; Paehler, A.; Horikoshi, M. Structure of creatine amidinohydrolase from Actinobacillus (2002), Acta Crystallogr. Sect. D, 58, 1322-1328.
[Berberich 2005] Berberich, J.A.; Yang, L.W.; Bahar, I.; Russell, A.J. A stable three enzyme creatinine biosensor. 2. Analysis of the impact of silver ions on creatine amidinohydrolase (2005), Acta Biomater., 1, 183-191.
[Padmanabhan 2002b] Padmanabhan, B.; Horikoshi, M. Crystallization and preliminary X-ray diffraction analysis of creatine amidinohydrolase from Actinobacillus (2002), Acta Crystallogr. Sect. D, 58, 322-323.
[Wang 2006] Wang, Y.; Ma, X.; Zhao, W.; Jia, X.; Lei, K.; Xu, X. Study on the creatinase from Paracoccus sp. strain WB1 (2006), Process Biochem., 41, 2072-2077.
[Tiwari 2009] Tiwari, A.; Dhakate, S.R. Chitosan-SiO2-multiwall carbon nanotubes nanocomposite: a novel matrix for the immobilization of creatine amidinohydrolase (2009), Int. J. Biol. Macromol., 44, 408-412.
[Zhi 2009] Zhi, Q.; Kong, P.; Zang, J.; Cui, Y.; Li, S.; Li, P.; Yi, W.; Wang, Y.; Chen, A.; Hu, C. Biochemical and molecular characterization of a novel high activity creatine amidinohydrolase from Arthrobacter nicotianae strain 02181 (2009), Process Biochem., 44, 460-465.
[Yadav 2012] Yadav, S.; Devi, R.; Bhar, P.; Singhla, S.; Pundir, C.S. Immobilization of creatininase, creatinase and sarcosine oxidase on iron oxide nanoparticles/chitosan-g-polyaniline modified Pt electrode for detection of creatinine (2012), Enzyme Microb. Technol., 50, 247-254.
[Dai 2015] Dai, J.; Zhang, L.; Kang, Z.; Chen, J.; Du, G. High-level production of creatine amidinohydrolase from Arthrobacter nicotianae 23710 in Escherichia coli (2015), Appl. Biochem. Biotechnol., 175, 2564-2573.
[Afshari 2017] Afshari, E.; Amini-Bayat, Z.; Hosseinkhani, S.; Bakhtiari, N. Cloning, expression and purification of pseudomonas putida ATCC12633 creatinase (2017), Avicenna J. Med. Biotechnol., 9, 169-175 .
[Liu 2015] Liu, S.; Dai, J.; Kang, Z.; Li, J.; Chen, J.; Du, G. Production of novel NaN3-resistant creatine amidinohydrolase in recombinant Escherichia coli (2015), Bioengineered, 6, 248-250 .
[Kong 2017a] Kong, J.; Li, Z.; Zhang, H.; Gao, X.D.; Nakanishi, H. Production of encapsulated creatinase using yeast spores (2017), Bioengineered, 8, 411-419 .
[Kong 2017b] Kong, J.; Li, Z.; Zhang, H.; Gao, X.D.; Nakanishi, H. Consecutive hydrolysis of creatinine using creatininase and creatinase encapsulated in Saccharomyces cerevisiae spores (2017), Biotechnol. Lett., 39, 261-267 .